Akirin1 (MGI:MGI:1915300)
GO-CAM causal activity model. Organism: Mus musculus.

Other statements:
- Akirin1 (located in nucleus) [sequence orthology: PMID 18066067]